bone minerlization enabled by ppp2r3b (D.rerio)
GO-CAM causal activity model. Organism: Danio rerio.

Activities:
1. activity of ppp2r3b [PMID 37100808]
   is causally upstream of or within bone mineralization [PMID 37100808]

Gene products: ppp2r3b